Relations of Homo sapiens PCSK6-AS1 in Comparative Toxicogenomics Database, through Pathway Commons

PCSK6-AS1 is affected by Lactic Acid [PMID 30851411].